CodY regulon
Streptococcus pyogenes M1 GAS, RegPrecise 3

Biological process: Amino acid metabolism
Effector: Guanosine triphosphate; Branched-chain amino acids
Regulator family: CodY
Regulator locus tag: SPy1777
Regulog: CodY - Streptococcaceae
Regulator type: Transcription factor
Regulation mode: repressor (activator)
Size: 10 genes in 8 operons
Method: comparative genomics reconstruction; positions are relative to the first gene's start codon

Regulated operons:
Operon gapN
  Site: AATTTTCAGATATTT at -87 (score 5.3)
  gapN (SPy1371): Non-phosphorylating glyceraldehyde-3-phosphate dehydrogenase (NADP) (EC 1.2.1.9)
Operon ilvE
  Site: AATTTTATGATAAAT at -102 (score 4.6)
  ilvE (SPy0911): Branched-chain amino acid aminotransferase (EC 2.6.1.42)
Operon codY-pncA
  Site: AATTTTCTGATAATT at -80 (score 5.6)
  codY (SPy1777): Nutrient limitation global transcriptional regulator CodY, CodY family
  pncA (SPy1776): Nicotinamidase (EC 3.5.1.19)
Operon braB
  Site: AATTTTCAGTCAATT at -131 (score 4.8)
  braB (SPy0323): Branched-chain amino acid transport system carrier protein
Operon aapA
  Site: AATTTTCTGAAAAAA at -53 (score 5)
  aapA (SPy1654): Amino acid permease
Operon asnA
  Site: ATTTTTCAAAATATT at -107 (score 4.9)
  asnA (SPy1539): Aspartate--ammonia ligase (EC 6.3.1.1)
Operon kup
  Sites: AATTTTCTGAAAAAG at -93 (score 4.8); AATTTTTAAAAAATT at -29 (score 5.1)
  kup (SPy1414): Kup system potassium uptake protein
Operon rpoB-rpoC
  Site: AATATTCTAAAAATT at -91 (score 5.2)
  rpoB (SPy0098): DNA-directed RNA polymerase beta subunit (EC 2.7.7.6)
  rpoC (SPy0099): DNA-directed RNA polymerase beta' subunit (EC 2.7.7.6)
